Text mining of the figure suggests these Homo sapiens genes: MAP2K2, MAP2K1, ARAF, BRAF, RAF1, PEBP1

Caption: Model of RKIP function. The activation of MEK by Raf-1 requires physical interaction between Raf-1 and MEK. RKIP binding to either Raf-1 or MEK dissociates Raf-MEK complexes and thereby interrupts MEK activation and downstream signaling. The binding of RKIP to Raf-1 is negatively regulated by mitogens.
Paper: Mechanism of Suppression of the Raf/MEK/Extracellular Signal-Regulated Kinase Pathway by the Raf Kinase Inhibitor Protein. Kam Yeung, et al. Mol Cell Biol. 2000 May;20(9):3079-3085. PMC85596, FIG. 7
Pathway figure: Model of RKIP function
